Organism: Homo sapiens
Category: Metabolite Pathway / Metabolic

## Summary
Phosphatidylcholines (PC) are a class of phospholipids that incorporate a phosphocholine headgroup into a diacylglycerol backbone. They are the most abundant phospholipid in eukaryotic cell membranes and has both structural and signalling roles. In eukaryotes, there exist two phosphatidylcholine biosynthesis pathways: the Kennedy pathway and the methylation pathway. The Kennedy pathway begins with the direct phosphorylation of free choline into phosphocholine followed by conversion into CDP-choline and subsequently phosphatidylcholine. It is the major synthesis route in animals. The methylation pathway involves the 3 successive methylations of phosphatidylethanolamine to form phosphatidylcholine. The first reaction of the Kennedy pathway involves the cytosol-localized enzyme choline/ethanolamine kinase catalyzing the conversion of choline into phosphocholine. Second, choline-phosphate cytidylyltransferase, localized to the endoplasmic reticulum membrane, catalyzes the conversion of phosphocholine to CDP-choline. Last, choline/ethanolaminephosphotransferase catalyzes phosphatidylcholine biosynthesis from CDP-choline. It requires either magnesium or manganese ions as cofactors. A parallel Kennedy pathway forms phosphatidylethanolamine from ethanolamine - the only difference being a different enzyme, ethanolamine-phosphate cytidylyltransferase, catalyzing the second step. Phosphatidylethanolamine is also synthesized from phosphatidylserine in the mitochondrial membrane by phosphatidylserine decarboxylase. Phosphatidylethanolamine funnels into the methylation pathway in which phosphatidylethanolamine N-methyltransferase (PEMT) then catalyzes three sequential N-methylation steps to convert phosphatidylethanolamine to phosphatidylcholine. PEMT uses S-adenosyl-L-methionine as a methyl donor.

## Reactions and transport
1. PS(11M5/13D5) => PE(11M5/13D5) + Carbon dioxide; enzyme: Phosphatidylserine decarboxylase proenzyme (PISD)
2. PE(11M5/13D5) + S-Adenosylmethionine => S-Adenosylhomocysteine + PE-NMe(11M5/13D5); enzyme: Phosphatidylethanolamine N-methyltransferase (PEMT)
3. PE-NMe(11M5/13D5) + S-Adenosylmethionine => S-Adenosylhomocysteine + PE-NMe2(11M5/13D5); enzyme: Phosphatidylethanolamine N-methyltransferase (PEMT); EC 2.1.1.71
4. PE-NMe2(11M5/13D5) + S-Adenosylmethionine => PC(11M5/13D5) + S-Adenosylhomocysteine; enzyme: Phosphatidylethanolamine N-methyltransferase (PEMT); EC 2.1.1.71
5. Ethanolamine + Adenosine triphosphate => Adenosine diphosphate + Hydrogen Ion + O-Phosphoethanolamine; enzyme: Choline kinase alpha (CHKA); EC 2.7.1.82
6. Cytidine triphosphate + O-Phosphoethanolamine => CDP-Ethanolamine + Pyrophosphate; enzyme: Ethanolamine-phosphate cytidylyltransferase (PCYT2); EC 2.7.7.14
7. CDP-Ethanolamine + DG(11M5/13D5/0:0) => Cytidine monophosphate + PE(11M5/13D5); enzyme: Choline/ethanolaminephosphotransferase 1 (CEPT1)
8. Choline + Adenosine triphosphate => Adenosine diphosphate + Phosphorylcholine; enzyme: Choline kinase alpha (CHKA)
9. Cytidine triphosphate + Phosphorylcholine => CDP-Choline + Pyrophosphate; enzyme: Choline-phosphate cytidylyltransferase A (PCYT1A); EC 2.7.7.15
10. CDP-Choline + DG(11M5/13D5/0:0) => Cytidine monophosphate + PC(11M5/13D5) + Hydrogen Ion; enzyme: Choline/ethanolaminephosphotransferase 1 (CEPT1)

## Proteins
Phosphatidylethanolamine N-methyltransferase (PEMT, Q9UBM1); Phosphatidylserine decarboxylase proenzyme (PISD, Q9UG56); Ethanolamine-phosphate cytidylyltransferase (PCYT2, Q99447); Choline/ethanolaminephosphotransferase 1 (CEPT1, Q9Y6K0); Choline kinase alpha (CHKA, P35790); Choline-phosphate cytidylyltransferase A (PCYT1A, P49585)

## Metabolites
Adenosine diphosphate; Adenosine triphosphate; CDP-Choline; CDP-Ethanolamine; Carbon dioxide; Choline; Cytidine monophosphate; Cytidine triphosphate; DG(11M5/13D5/0:0); Ethanolamine; Hydrogen Ion; O-Phosphoethanolamine; PC(11M5/13D5); PE(11M5/13D5); PE-NMe(11M5/13D5); PE-NMe2(11M5/13D5); PS(11M5/13D5); Phosphorylcholine; Pyrophosphate; S-Adenosylhomocysteine; S-Adenosylmethionine

## References
PMID 19915674, PMID 22791820, PMID 10893425, PMID 24387990, PMID 24387991, PMID 7918629, PMID 9083101, PMID 14702039

Pathway: Phosphatidylcholine Biosynthesis PC(11M5/13D5) (SMP0030297, PW031179)